Organism: Homo sapiens
Assembly: Heterotetramer

Components:
MOCS2 (Molybdopterin synthase catalytic subunit, UniProt O96007), 2 copies
MOCS2 (Molybdopterin synthase sulfur carrier subunit, UniProt O96033), 2 copies

Disease: Sulfite oxidase deficiency due to molybdenum cofactor deficiency type B [MONDO:0009644]: an autosomal recessive metabolic disorder characterized by neonatal onset of intractable seizures, opisthotonus, and facial dysmorphism associated with hypouricemia and elevated urinary sulfite levels. Affected individuals show severe neurologic damage and often die in early childhood.
EC: 2.8.1.12
Rhea reactions: RHEA:26333
Reactome: R-HSA-947582
PDB structures: 4AP8, 5MPO
Evidence: physical interaction evidence used in manual assertion (ECO:0000353); intact:EBI-26564681
References: PMID 16021469

Complex: Molybdopterin synthase complex
Complex Portal accession: CPX-6341

Involved in molybdopterin cofactor (Moco) biosynthesis under anaerobic conditions converting molybdopterin precursor Z (CHEBI:52994) to molybdopterin (CHEBI:44074). This requires the incorporation of two sulfur atoms into precursor Z to generate a dithiolene group.

Gene Ontology: molybdopterin synthase activity (GO:0030366); Mo-molybdopterin cofactor biosynthetic process (GO:0006777); MPT synthase complex (GO:1990140)